Thioinosine
Homo sapiens, Comparative Toxicogenomics Database, MeSH D013868

Thioinosine affects the activity of protein:
- TP53 (PMID 35435491)
